Relations of Homo sapiens LINC02902 in Comparative Toxicogenomics Database, through Pathway Commons

LINC02902 is affected by aristolochic acid A [PMID 33212167]; benzo[a]pyrene [PMID 27901495]; propanal [PMID 26079696].